A drug

Properties:
- Formula: C21H26Cl2O2
- Exact mass: 380.1310
- Mol weight: 381.33

Efficacy:
- Antiseptic, Desinfectant

Name of this drug: Biclotymol (INN)
KEGG drug D07527
Also called: Hexaspray (TN)

Cross-references:
- CAS: 15686-33-6
- PubChem: 51091850
- ChEBI: 177790
- LigandBox: D07527
- J-GLOBAL: J8.990G
